# GPI-anchor biosynthesis
KEGG network element N00748, Homo sapiens
Type: Reference

## Definition
PI+UDP-GlcNAc -- (PIGA+PIGC+PIGH+PIGP+PIGQ+PIGY+DPM2) >> PIGL >> PIGW >> (PIGM+PIGX) >> PIGV >> PIGN >> PIGB >> (PIGO+PIGF) >> (PIGG+PIGF) >> (GPAA1+PIGK+PIGS+PIGT+PIGU) -> G13150

## Steps
Step 1: PI+UDP-GlcNAc (1-Phosphatidyl-D-myo-inositol+UDP-N-acetyl-D-glucosamine) is converted or moved to G13150 ((GlcN)1 (Ino(acyl)-P)1 (Man)3 (EtN)3 (P)3 (protein)1) by (PIGA+PIGC+PIGH+PIGP+PIGQ+PIGY+DPM2), then PIGL, then PIGW, then (PIGM+PIGX), then PIGV, then PIGN, then PIGB, then (PIGO+PIGF), then (PIGG+PIGF), then (GPAA1+PIGK+PIGS+PIGT+PIGU).

## Metabolites
- 1-Phosphatidyl-D-myo-inositol (C01194)
- UDP-N-acetyl-D-glucosamine (G10610)
- G13150

## Genes
- PIGA; phosphatidylinositol glycan anchor biosynthesis class A (GeneID 5277)
- PIGC; phosphatidylinositol glycan anchor biosynthesis class C (GeneID 5279)
- PIGH; phosphatidylinositol glycan anchor biosynthesis class H (GeneID 5283)
- PIGP; phosphatidylinositol glycan anchor biosynthesis class P (GeneID 51227)
- PIGQ; phosphatidylinositol glycan anchor biosynthesis class Q (GeneID 9091)
- PIGY; phosphatidylinositol glycan anchor biosynthesis class Y (GeneID 84992)
- DPM2; dolichyl-phosphate mannosyltransferase subunit 2, regulatory (GeneID 8818)
- PIGL; phosphatidylinositol glycan anchor biosynthesis class L (GeneID 9487)
- PIGW; phosphatidylinositol glycan anchor biosynthesis class W (GeneID 284098)
- PIGM; phosphatidylinositol glycan anchor biosynthesis class M (GeneID 93183)
- PIGX; phosphatidylinositol glycan anchor biosynthesis class X (GeneID 54965)
- PIGV; phosphatidylinositol glycan anchor biosynthesis class V (GeneID 55650)
- PIGN; phosphatidylinositol glycan anchor biosynthesis class N (GeneID 23556)
- PIGB; phosphatidylinositol glycan anchor biosynthesis class B (GeneID 9488)
- PIGO; phosphatidylinositol glycan anchor biosynthesis class O (GeneID 84720)
- PIGF; phosphatidylinositol glycan anchor biosynthesis class F (GeneID 5281)
- PIGG; phosphatidylinositol glycan anchor biosynthesis class G (GeneID 54872)
- GPAA1; glycosylphosphatidylinositol anchor attachment 1 (GeneID 8733)
- PIGK; phosphatidylinositol glycan anchor biosynthesis class K (GeneID 10026)
- PIGS; phosphatidylinositol glycan anchor biosynthesis class S (GeneID 94005)
- PIGT; phosphatidylinositol glycan anchor biosynthesis class T (GeneID 51604)
- PIGU; phosphatidylinositol glycan anchor biosynthesis class U (GeneID 128869)

## Network maps
- GPI-anchor biosynthesis (nt06018)

## Pathways
- Glycosylphosphatidylinositol (GPI)-anchor biosynthesis (hsa00563)

## References
- Kinoshita T. Biosynthesis and biology of mammalian GPI-anchored proteins. Open Biol 10:190290 (2020) doi:10.1098/rsob.190290
